5-methyltetrahydrofolate:ferredoxin oxidoreductase
KEGG reaction R01217

Equation
5,10-Methylenetetrahydrofolate + 2 Reduced ferredoxin + 2 H+ <=> 5-Methyltetrahydrofolate + 2 Oxidized ferredoxin

Compounds
* H+ (C00080, H)
* Reduced ferredoxin (C00138)
* Oxidized ferredoxin (C00139)
* 5,10-Methylenetetrahydrofolate (C00143, C20H23N7O6)
* 5-Methyltetrahydrofolate (C00440, C20H25N7O6)

Substrate-product pairs
* 5,10-Methylenetetrahydrofolate / 5-Methyltetrahydrofolate (RC00081)

Pathways
* One carbon pool by folate (map00670)
* Metabolic pathways (map01100)

Enzymes
* methylenetetrahydrofolate reductase (ferredoxin) (EC 1.5.7.1)

Cross-references
* RHEA: 14232
